Organism: Bos taurus
Type: enzyme
General function: Involved in calcium ion binding
Specific function: Incorporated into fibronectin-containing matrix fibers. May play a role in cell adhesion and migration along protein fibers within the extracellular matrix (ECM). Could be important for certain developmental processes and contribute to the supramolecular organization of ECM architecture, in particular to those of basement membranes.

Associated metabolites:
Calcium

Protein: FBLN1 protein (gene FBLN1, UniProt A5D7S8, BMDBP02766)